MANCR (Homo sapiens): relations recorded in Comparative Toxicogenomics Database

MANCR is affected by benzo[a]pyrene [PMID 32234424]; cisplatin [PMID 27392435]; propanal [PMID 26079696]; temozolomide [PMID 31758290].